One subsystem of Curated model of A. baumannii AYE (BioModels MODEL2406250007), a genome-scale metabolic model of Acinetobacter baumannii AYE: 3 reactions and 4 genes.

1. Na+/Proline-L symporter
   Sodium [extracellular space] + L-Proline [extracellular space] => Sodium [cytosol] + L-Proline [cytosol]
   Genes: ABAYE_RS10745

2. L proline reversible transport via proton symport
   H+ [extracellular space] + L-Proline [extracellular space] => H+ [cytosol] + L-Proline [cytosol]
   Genes: ABAYE_RS07070 or ABAYE_RS14135

3. L-proline transport via ABC system
   ATP [cytosol] + H2O [cytosol] + L-Proline [extracellular space] => ADP [cytosol] + H+ [cytosol] + Phosphate [cytosol] + L-Proline [cytosol]
   Genes: ABAYE_RS15395

Genes: ABAYE_RS10745, ABAYE_RS07070, ABAYE_RS14135, ABAYE_RS15395

Subsystem: PRO transport